Interplay Between Reactive Oxygen/Reactive Nitrogen Species and Metabolism in Vascular Biology and Disease
Interplay Between Reactive Oxygen/Reactive Nitrogen Species and Metabolism in Vascular Biology and Disease. Masuko Ushio-Fukai, et al. Antioxid Redox Signal.  June 1, 2021;34(16):1319-1354. PMC8418449, F6

The interplay between metabolic pathways and ROS (redox homeostasis) in physiological and pathological states.Left panel, glycolysis plays an essential role in the control of redox homeostasis by generating PPP-derived NADPH that is involved in the antioxidant system. FAO also generates NADPH through metabolic reactions. Glutaminolysis is involved in redox control by increasing GSH synthesis. During mitochondrial metabolism, ROS will be produced via ETC. NO• is produced by NOS by utilizing BH4, NADPH, and molecular O2 to convert l-arginine to l-citrulline (coupled eNOS). NOXs- and mitochondria-derived ROS activate redox signaling. Right panel, in pathological states such as diabetes and atherosclerosis, excess ROS due to eNOS uncoupling and PPP-GSH impairment inhibit glycolytic flux, which diverts glycolytic intermediates into alternative metabolic pathways such as polyol pathway (AGE production) and PKC activation. This, in turn, further increases mitochondria- or NOX-derived ROS production and mitochondrial dysfunction. mitoROS or Nox-derived ROS stabilize HIF-1α, which induces a metabolic shift toward glycolysis, resulting in reduced oxidative phosphorylation and mitoROS production. The ADMA produced by l-arginine methylation via the 1C metabolism as well as arginase inhibit l-arginine binding to NOS, which decreases NO production. The mevalonate pathway also facilitates eNOS uncoupling by RhoAprenylation induced by GGPP, thereby promoting excess ROS production. ADMA, asymmetric dimethylarginine; GGPP, geranylgeranyl pyrophosphate; PKC, protein kinase C. Color images are available online.

Automatic matches of the figure's words to Homo sapiens gene names (unchecked): F2, G6PD, SLC1A5, HMGCR, GAPDH, DHFR, RHOA
